# Z-farnesyl diphosphate synthase
KEGG reaction R08528

Equation
Geranyl diphosphate + Isopentenyl diphosphate <=> 2-cis,6-trans-Farnesyl diphosphate + Diphosphate

Compounds
* Diphosphate (C00013, H4P2O7)
* Isopentenyl diphosphate (C00129, C5H12O7P2)
* Geranyl diphosphate (C00341, C10H20O7P2)
* 2-cis,6-trans-Farnesyl diphosphate (C16826, C15H28O7P2)

Substrate-product pairs
* Isopentenyl diphosphate / 2-cis,6-trans-Farnesyl diphosphate (RC00279)

Pathways
* Terpenoid backbone biosynthesis (map00900)
* Biosynthesis of secondary metabolites (map01110)

Enzymes
* (2Z,6E)-farnesyl diphosphate synthase (EC 2.5.1.68)

Orthologs
* short-chain Z-isoprenyl diphosphate synthase (uppS, K12503)

Cross-references
* RHEA: 23303
